A biochemical reaction

## Equation
Germacra-1(10),4,11(13)-trien-12-ol + 2 [Reduced NADPH---hemoprotein reductase] + 2 Oxygen <=> Germacrene A acid + 2 [Oxidized NADPH---hemoprotein reductase] + 3 H2O

## Compounds
- H2O (C00001, H2O)
- Oxygen (C00007, O2)
- [Reduced NADPH---hemoprotein reductase] (C03024)
- [Oxidized NADPH---hemoprotein reductase] (C03161)
- Germacra-1(10),4,11(13)-trien-12-ol (C19676, C15H24O)
- Germacrene A acid (C19678, C15H22O2)

## Substrate-product pairs
- Germacra-1(10),4,11(13)-trien-12-ol / Germacrene A acid (RC02562)

## Pathways
- Sesquiterpenoid and triterpenoid biosynthesis (map00909)
- Biosynthesis of secondary metabolites (map01110)

This reaction is germacra-1(10),4,11(13)-trien-12-ol,[reduced NADPH---hemoprotein reductase]:oxygen oxidoreductase.
KEGG reaction R09548

## Enzymes
- germacrene A hydroxylase (EC 1.14.14.95)
- Deleted entry (EC 1.1.1.314)

## Orthologs
- germacrene A oxidase (GAO, K15800)

## Comment
- two-step reaction (see R12129+R12130)
